Regulated operon: rodA
Organism: Bacillus subtilis 168
Source: DBTBS 4.1

Genes
Genes Synonyms Direction Genome position Function COG ID
rodA ipa-42d - 3912332..3913513 COG0772D

Operon evidence: Genome analysis
Reference: Presecan E, et al. (1997)

Promoters

No Data

Terminator

Terminator sequence Absolute position Position from stop codon Free energy [kcal/mol] Downstream of
ATGCAGACAGCCTTTACAGAGGCTGTCTTTTTTTGTGCAGAG
     >>>>>>>>>    <<<<<<<<<
3912304..3912325
7..28
-16.0
rodA
